Transport systems of one family in the Transporter Classification Database (Putative transport proteins).

Uncharacterized protein of 424 aas and 9 TMSs
  Example: UP of Kytococcus sedentarius [Actinobacteria]
  Protein: C7NF08 - Putative uncharacterized protein - Kytococcus sedentarius (strain ATCC 14392 / DSM 20547 / CCM 314 / 541) - 9 TMS

Uncharacterized protein of 592 aas and 10 TMSs
  Example: UP of Turicella otitidis [Actinobacteria]
  Protein: I7KIZ4 - Uncharacterized protein - Turicella otitidis ATCC 51513 - 10 TMS

Uncharacterized protein of 455 aas and 10 TMSs in a 4 + 6 TMS arrangement.
  Example: UP of Mycobacterium canettii [Actinobacteria]
  Protein: L0QS10 - Uncharacterized protein - Mycobacterium canettii CIPT 140070017 - 10 TMS

Uncharacterized protein of 417 aas and 10 putative TMSs
  Example: UP of Beutenbergia cavernae [Actinobacteria]
  Protein: C5BZT0 - Putative uncharacterized protein - Beutenbergia cavernae (strain ATCC BAA-8 / DSM 12333 / NBRC 16432) - 10 TMS

Uncharacterized protein of 704 aas and 11 TMSs
  Example: UP of Rothia dentocariosa [Actinobacteria]
  Protein: E3H5G9 - Uncharacterized protein - Rothia dentocariosa (strain ATCC 17931 / CDC X599 / XDIA) - 11 TMS

Uncharacterized protein of 531 aas and 10 - 12 TMSs, possibly in a 3 + 3 + 3 + 3 TMS arrangement.
  Example: UP of Streptomyces venezuelae [Actinobacteria]
  Protein: F2RK40 - Integral membrane protein - Streptomyces venezuelae (strain ATCC 10712 / CBS 650.69 / DSM 40230 / JCM 4526 / NBRC 13096 / PD 04745) - 10 TMS

Uncharacterized protein of 424 aas and 9 or 10 TMSs in a 2 + 2 + 5 or 6 TMS arrangement, where if there are 5 C-terminal TMSs, they occur in a 2 + 3 TMS arrangement.
  Example: UP of Kitasatospora setae [Actinobacteria]
  Protein: E4NCF3 - Uncharacterized protein - Kitasatospora setae (strain ATCC 33774 / DSM 43861 / JCM 3304 / KCC A-0304 / NBRC 14216 / KM-6054) - 10 TMS

Uncharacterized protein of 427 aas and 9 TMSs in a 3 + 3 + 3 arrangement.
  Example: UP of Bifidobacterium longum
  Protein: D6ZUE6 - Uncharacterized protein - Bifidobacterium longum subsp. longum (strain JDM301) - 9 TMS

Uncharacterized protein of 503 aas and 10 TMSs
  Example: UP of Actinomyces coleocanis
  Protein: C0VZJ6 - Uncharacterized protein - Actinomyces coleocanis DSM 15436 - 10 TMS

Uncharacterized protein of 407 aas and 9 - 11 TMSs in a 2 or 3 + 2 + 5 or 6 TMS arrangement.
  Example: UP of Brevibacterium casei
  Protein: K9B2Q0 - Uncharacterized protein - Brevibacterium casei S18 - 10 TMS

Uncharacterized protein of 815 aas and 10 TMSs in a 4 + 6 TMS arrangement.
  Example: UP of Varibaculum vaginae
  Protein: WP_122820729.1 - hypothetical protein - Varibaculum vaginae - 10 TMS

The entry described above is The Uncharacterized 9 or 10 TMS Protein (U-TMP1) Family (TC 9.B.226).